Reaction: H2O + 1,2-Dibromoethane <-> Br- + 2-Bromoethanol (SABIO-RK)

Rhodococcus rhodochrous: haloalkane dehalogenase (EC 3.8.1.5), dhaA (P0A3G2). Source: Steady-state and pre-steady-state kinetic analysis of halopropane conversion by a rhodococcus haloalkane dehalogenase (PMID 12834356).
  - 1,2-Dibromoethane + H2O => Br- + 2-Bromoethanol; recombinant; pH 9.4, 30 °C; Km(1,2-Dibromoethane) 0.004 M, kcat/Km(1,2-Dibromoethane) 3600 M^-1 s^-1, kcat 14.3 s^-1
Sphingomonas paucimobilis: haloalkane dehalogenase (EC 3.8.1.5), linB (D4Z2G1). Source: Modification of activity and specificity of haloalkane dehalogenase from Sphingomonas paucimobilis UT26 by engineering of its entrance tunnel (PMID 14525993).
  - H2O + 1,2-Dibromoethane => 2-Bromoethanol + Br-; rate law Substrate inhibition; recombinant; pH 8.6, 37 °C; concentration(1,2-Dibromoethane) 0.0001 to 0.02 M, Km(1,2-Dibromoethane) 0.00554 ± 0.00049 M, Ki(1,2-Dibromoethane) 0.00174 ± 0.00015 M, kcat/Km(1,2-Dibromoethane) 5290 M^-1 s^-1, kcat 29.33 ± 1.19 s^-1, concentration(unknown compound) 0.004 mg/ml
  - H2O + 1,2-Dibromoethane => Br- + 2-Bromoethanol
  - 1,2-Dibromoethane + H2O => Br- + 2-Bromoethanol
  - H2O + 1,2-Dibromoethane => 2-Bromoethanol + Br-
  - 1,2-Dibromoethane + H2O => 2-Bromoethanol + Br-
  - 1,2-Dibromoethane + H2O => 2-Bromoethanol + Br-; rate law Substrate inhibition; recombinant; pH 8.6, 37 °C; kcat 23.42 ± 1.17 s^-1, concentration(unknown compound) 0.004 mg/ml, Km(1,2-Dibromoethane) 0.00576 ± 0.0006 M, concentration(1,2-Dibromoethane) 0.0001 to 0.02 M, kcat/Km(1,2-Dibromoethane) 4070 M^-1 s^-1, Ki(1,2-Dibromoethane) 0.00217 ± 0.00022 M